Enzyme: glycerol dehydrogenase
EC 1.1.1.6
Class: Oxidoreductases > Acting on the CH-OH group of donors > With NAD+ or NADP+ as acceptor
Systematic name: glycerol:NAD+ 2-oxidoreductase
Also called: glycerin dehydrogenase; NAD+-linked glycerol dehydrogenase

## Reaction
  glycerol + NAD+ = glycerone + NADH + H+

## Reactions in KEGG
  (S)-Lactaldehyde + NAD+ <=> Methylglyoxal + NADH + H+ (R10715)
  Propane-1,2-diol + NAD+ <=> Hydroxyacetone + NADH + H+ (R10717)
  Glycerol + NAD+ <=> Glycerone + NADH + H+ (R01034)

## Substrates
  glycerol; NAD+

## Products
  glycerone; NADH; H+

## Pathways
  Glycerolipid metabolism (map00561)
  Propanoate metabolism (map00640)
  Metabolic pathways (map01100)

## Comment
  Also acts on propane-1,2-diol.

## Orthologs
  glycerol dehydrogenase (golD, K22251)
  glycerol dehydrogenase (gldA, K00005): E. coli gldA

## History
  EC 1.1.1.6 created 1961

## References
  ASNIS RE and BRODIE AF. A glycerol dehydrogenase from Escherichia coli. J Biol Chem 203:153-9 (1953) PMID:13069498
  Burton RM and Kaplan NO. A DPN specific glycerol dehydrogenase from Aerobacter aerogenes. J Am Chem Soc 75:1005-1007 (1953)
  LIN EC and MAGASANIK B. The activation of glycerol dehydrogenase from Aerobacter aerogenes by monovalent cations. J Biol Chem 235:1820-3 (1960) PMID:14417009
